2,3-N-octanoylsphingosine
Homo sapiens, Comparative Toxicogenomics Database, MeSH C066099

2,3-N-octanoylsphingosine results in increased activity of protein:
- CASP3 (PMID 20401667)

Interactions in context:
- Resveratrol promotes the reaction [2,3-N-octanoylsphingosine results in increased activity of CASP3 protein] (PMID 20401667)
